DGKH (Homo sapiens): relations recorded in HumanCyc
Pathway Commons derived these pairs by rule from the database's reactions. Any PMIDs belong to those reactions, and may not test the pair.

DGKH catalyses a step that follows the step catalysed by CEL; LIPC; LIPE [PMID 8812477]; LIPF; LIPG; LPL [PMID 1969408]; PLCB1 [PMID 1333955, 1374290, 1376928, 1599430, 1644792, 1705565 and 24 more]; PLCB2 [PMID 1333955, 1374290, 1376928, 1599430, 1644792, 1705565 and 24 more]; PLCB3 [PMID 1333955, 1374290, 1376928, 1599430, 1644792, 1705565 and 40 more]; PLCB4 [PMID 1333955, 1644792, 2167438, 2175712, 2550068, 2841328 and 32 more]; PLCD1 [PMID 1333955, 1644792, 2167438, 2175712, 2550068, 2841328 and 33 more]; PLCD3 [PMID 1333955, 1644792, 2167438, 2175712, 2550068, 2841328 and 32 more]; PLCD4 [PMID 1644792, 2167438, 7607669, 7612006, 7633416, 7789993 and 16 more]; PLCE1 [PMID 1333955, 1644792, 2167438, 2175712, 2550068, 2841328 and 32 more]; PLCG1 [PMID 1333955, 1644792, 2167438, 2175712, 2550068, 2841328 and 32 more]; PLCG2 [PMID 1333955, 1374290, 1376928, 1599430, 1644792, 1705565 and 41 more]; PLCH1 [PMID 1333955, 1644792, 2167438, 2175712, 2550068, 2841328 and 32 more]; PLCH2 [PMID 1333955, 1644792, 2167438, 2175712, 2550068, 2841328 and 32 more]; PLCZ1 [PMID 1333955, 1644792, 2167438, 2175712, 2550068, 2841328 and 32 more]; PNLIP [PMID 10769148]; PNLIPRP2; PNLIPRP3; PNPLA2; PNPLA3; PNPLA4.
DGKH catalyses a step that follows the step catalysed by SAMD8; SGMS1 [PMID 14685263, 17449912]; SGMS2 [PMID 2175712, 4339164, 4817756, 8626548, 11080611, 14685263 and 5 more].
DGKH catalyses a step that precedes the step catalysed by CDS1 [PMID 9115637]; CDS2 [PMID 9889000]; PCNA [PMID 9889000]; PROKR2 [PMID 9889000]; TMEM230 [PMID 9889000].
DGKH controls consumption of 1,2-diacyl-sn-glycerol [PMID 2175712, 8626548, 11080611, 18062770].
DGKH controls production of 1,2-diacyl-sn-glycerol 3-phosphate [PMID 2175712, 8626548, 11080611, 18062770].